KPNB1-RAN complex
Homo sapiens, CORUM

NLS proteins are transported into the nucleus by the importin alpha/beta heterodimer. Importin alpha binds the NLS, while importin beta mediates translocation through the nuclear pore complex. After translocation, RanGTP, whose predicted concentration is high in the nucleus and low in the cytoplasm, binds importin beta disassembling the importin alpha/beta heterodimer.

Synonyms: Importin beta-RanGTP complex
Functions: nucleus; cytoplasm; protein export from nucleus; nucleocytoplasmic transport; transmembrane transport
Cell line: HeLa mRNA expressed in E.coli
Purification: fluorescence technology; electrophoretic mobility shift assay
Reference: PMID 9323134

Subunits (2):
- KPNB1 (karyopherin subunit beta 1): Importin subunit beta-1
- RAN (RAN, member RAS oncogene family): GTP-binding nuclear protein Ran
